Pathway of de novo fatty acid synthesis in the liver
Modulation of hepatic steatosis by dietary fatty acids. Alessandra Ferramosca, et al. World J Gastroenterol. 2014 Feb 21;20(7):1746-1755. PMC3930973, F2

Pathway of de novo fatty acid synthesis in the liver. CIC: Citrate carrier; ACC: Acetyl-CoA carboxylase; FAS: Fatty acid synthase.

Possible Homo sapiens genes, matched automatically to the figure's text: ACACA, FAS, ACACB, CIC
